Organism: Rhodococcus jostii (strain RHA1)

Sub-pathway: protein N(6)-(lipoyl)lysine from octanoyl-[acyl-carrier-protein]
Step 1 of 2: Octanoyltransferase, gene lipB (RHA1_ro01153), UniProt Q0SHK6, EC 2.3.1.181
  octanoyl-[ACP] + L-lysyl-[protein] = N(6)-octanoyl-L-lysyl-[protein] + holo-[ACP] + H(+) [RHEA:17665]
  Location: Cytoplasm
  Function: Catalyzes the transfer of endogenously produced octanoic acid from octanoyl-acyl-carrier-protein onto the lipoyl domains of lipoate-dependent enzymes. Lipoyl-ACP can also act as a substrate although octanoyl-ACP is likely to be the physiological substrate.
  Evidence for the pathway: by sequence model

Pathway: protein lipoylation via endogenous pathway (protein modification) in Rhodococcus jostii (strain RHA1).
